ZNF385B (zinc finger protein 385B)
Signalling relations curated in SPIKE. Organism: Homo sapiens.

- Upstream: CREB1 activates (+) ZNF385B by transcription regulation. CREB1 TF target genes [Sherman 2010, PMID 20864035]